Trichlormethiazide Action Pathway
Source: PathBank, through Pathway Commons. Organism: Homo sapiens.
Genes (36): ATP1A1, ATP1A2, ATP1A3, ATP1A4, ATP1B1, ATP1B2, ATP1B3, CLCNKA, CLIC2, FXYD2, HCN4, SCN5A, SCNN1A, SCNN1B, SCNN1D, SCNN1G, SLC12A1, SLC12A3, SLC12A6, SLC14A2, SLC1A1, SLC22A2, SLC22A6, SLC38A4, SLC3A1, SLC3A2, SLC4A1, SLC6A20, SLC7A5, SLC7A6, SLC7A7, SLC7A8, SLC7A9, SNTA1, SNTB1, SNTB2
Small molecules (12): L-alpha-amino acid; L-cysteine; Trichlormethiazide; amino acid; chloride; hydrogencarbonate; organic anion; organic cation; potassium(1+); proline; sodium(1+); urea
The pairs below are inferred automatically from reactions and complexes. Any citations are for those, not for the pair itself.

Relations between its molecules:
- Each of ATP1A1, ATP1A2, ATP1A3, ATP1A4, ATP1B1, ATP1B2, ATP1B3 catalyses a step that precedes the step catalysed by SCN5A, SCNN1A, SCNN1B, SCNN1D, SCNN1G [PMID 1309946, 1325650, 2430951, 2477373, 2559024, 2838329 and 51 more]; SLC12A1 [PMID 2430951, 2477373, 2559024, 2838329, 7629105, 8640224 and 17 more]; SLC12A3 [PMID 2430951, 2477373, 2559024, 2838329, 8528245, 8670281 and 16 more]; SLC12A6 [PMID 2430951, 2477373, 2559024, 2838329, 8663127, 8798450 and 20 more]; SLC1A1 [PMID 2430951, 2477373, 2559024, 2838329, 7521911, 7791878 and 22 more]; SLC38A4 [PMID 1348489, 1376926, 7534987, 8833915, 8954799, 9159180 and 12 more]; SLC3A2 [PMID 1348489, 1376926, 2430951, 2477373, 2559024, 2838329 and 31 more]; SLC6A20 [PMID 2430951, 2477373, 2559024, 2838329, 8798450, 8833915 and 16 more]; SLC7A6 [PMID 2430951, 2477373, 2559024, 2838329, 8798450, 8833915 and 16 more]; SLC7A7 [PMID 2430951, 2477373, 2559024, 2838329, 8798450, 8833915 and 19 more]; SNTA1, SNTB1, SNTB2.
- CLCNKA catalyses a step that precedes the step catalysed by SLC12A1 [PMID 1315307, 1321750, 1379744, 1664410, 1849271, 2155780 and 51 more]; SLC12A3 [PMID 1315307, 1321750, 1379744, 1664410, 1849271, 2155780 and 51 more]; SLC6A20.
- CLIC2 catalyses a step that precedes the step catalysed by SLC12A1, SLC12A3, SLC6A20.
- FXYD2 catalyses a step that precedes the step catalysed by SCN5A, SCNN1A, SCNN1B, SCNN1D, SCNN1G [PMID 1309946, 1325650, 2430951, 2477373, 2559024, 2838329 and 51 more]; SLC12A1 [PMID 2430951, 2477373, 2559024, 2838329, 7629105, 8640224 and 11 more]; SLC12A3 [PMID 2430951, 2477373, 2559024, 2838329, 8528245, 8798450 and 11 more]; SLC12A6 [PMID 2430951, 2477373, 2559024, 2838329, 8663127, 8798450 and 13 more]; SLC1A1 [PMID 2430951, 2477373, 2559024, 2838329, 7521911, 7791878 and 18 more]; SLC38A4, SNTA1, SNTB1, SNTB2; SLC3A2, SLC7A7 [PMID 2430951, 2477373, 2559024, 2838329, 8798450, 8918259 and 13 more]; SLC6A20 [PMID 2430951, 2477373, 2559024, 2838329, 8798450, 8918259 and 9 more]; SLC7A6 [PMID 2430951, 2477373, 2559024, 2838329, 8798450, 8918259 and 9 more].
- HCN4 catalyses a step that precedes the step catalysed by SCN5A, SCNN1A, SCNN1B, SCNN1D, SCNN1G, SLC12A3, SLC12A6, SLC1A1, SLC38A4, SLC3A2, SLC6A20, SLC7A6, SLC7A7, SNTA1, SNTB1, SNTB2; SLC12A1 [PMID 7629105, 8640224, 9023774, 9230439, 9355073, 9452476 and 55 more].
- Each of SCN5A, SCNN1A, SCNN1B, SCNN1D, SCNN1G catalyses a step that precedes the step catalysed by ATP1A1, ATP1A2, ATP1A3, ATP1A4, ATP1B1, ATP1B2, ATP1B3, FXYD2 [PMID 1309946, 1325650, 2430951, 2477373, 2559024, 2838329 and 51 more]; HCN4.
- SLC12A1 catalyses a step that precedes the step catalysed by ATP1A1, ATP1A2, ATP1A3, ATP1A4, ATP1B1, ATP1B2, ATP1B3 [PMID 2430951, 2477373, 2559024, 2838329, 7629105, 8640224 and 15 more]; CLCNKA [PMID 1315307, 1321750, 1379744, 1664410, 1849271, 2155780 and 49 more]; CLIC2; FXYD2 [PMID 2430951, 2477373, 2559024, 2838329, 7629105, 8640224 and 9 more]; HCN4 [PMID 7629105, 8640224, 9023774, 9230439, 9452476, 9831708 and 53 more]; SLC12A6 [PMID 7629105, 8640224, 8663127, 10187864, 10347194, 10600773 and 7 more].
- SLC12A3 catalyses a step that precedes the step catalysed by ATP1A1, ATP1A2, ATP1A3, ATP1A4, ATP1B1, ATP1B2, ATP1B3 [PMID 2430951, 2477373, 2559024, 2838329, 8528245, 8670281 and 14 more]; CLCNKA [PMID 1315307, 1321750, 1379744, 1664410, 1849271, 2155780 and 49 more]; CLIC2, HCN4; FXYD2 [PMID 2430951, 2477373, 2559024, 2838329, 8528245, 8798450 and 9 more]; SLC12A6 [PMID 8528245, 8663127, 8670281, 8812482, 10187864, 10347194 and 7 more].
- SLC12A6 catalyses a step that precedes the step catalysed by ATP1A1, ATP1A2, ATP1A3, ATP1A4, ATP1B1, ATP1B2, ATP1B3 [PMID 2430951, 2477373, 2559024, 2838329, 8663127, 8798450 and 19 more]; FXYD2 [PMID 2430951, 2477373, 2559024, 2838329, 8663127, 8798450 and 12 more]; HCN4; SLC12A1 [PMID 7629105, 8640224, 8663127, 9355073, 9585600, 10187864 and 8 more]; SLC12A3 [PMID 8528245, 8663127, 8670281, 8812482, 10187864, 10347194 and 8 more]; SLC6A20 [PMID 8663127, 10187864, 10347194, 10600773, 12657561, 12739168 and 6 more].
- SLC1A1 catalyses a step that precedes the step catalysed by ATP1A1, ATP1A2, ATP1A3, ATP1A4, ATP1B1, ATP1B2, ATP1B3 [PMID 2430951, 2477373, 2559024, 2838329, 7521911, 7791878 and 19 more]; FXYD2 [PMID 2430951, 2477373, 2559024, 2838329, 7521911, 7791878 and 15 more]; HCN4.
- SLC38A4 catalyses a step that precedes the step catalysed by ATP1A1, ATP1A2, ATP1A3, ATP1A4, ATP1B1, ATP1B2, ATP1B3 [PMID 1348489, 1376926, 7534987, 8833915, 8954799, 9159180 and 12 more]; FXYD2, HCN4.
- SLC3A2 catalyses a step that precedes the step catalysed by ATP1A1, ATP1A2, ATP1A3, ATP1A4, ATP1B1, ATP1B2, ATP1B3 [PMID 1348489, 1376926, 2430951, 2477373, 2559024, 2838329 and 27 more]; FXYD2 [PMID 2430951, 2477373, 2559024, 2838329, 8798450, 8918259 and 9 more]; HCN4.
- SLC6A20 catalyses a step that precedes the step catalysed by ATP1A1, ATP1A2, ATP1A3, ATP1A4, ATP1B1, ATP1B2, ATP1B3 [PMID 2430951, 2477373, 2559024, 2838329, 8798450, 8833915 and 15 more]; CLCNKA, CLIC2, HCN4; FXYD2 [PMID 2430951, 2477373, 2559024, 2838329, 8798450, 8918259 and 8 more]; SLC12A6 [PMID 8663127, 10187864, 10347194, 10600773, 12657561, 12739168 and 6 more].
- SLC7A6 catalyses a step that precedes the step catalysed by ATP1A1, ATP1A2, ATP1A3, ATP1A4, ATP1B1, ATP1B2, ATP1B3 [PMID 2430951, 2477373, 2559024, 2838329, 8798450, 8833915 and 16 more]; FXYD2 [PMID 2430951, 2477373, 2559024, 2838329, 8798450, 8918259 and 9 more]; HCN4.
- SLC7A7 catalyses a step that precedes the step catalysed by ATP1A1, ATP1A2, ATP1A3, ATP1A4, ATP1B1, ATP1B2, ATP1B3 [PMID 2430951, 2477373, 2559024, 2838329, 8798450, 8833915 and 15 more]; FXYD2 [PMID 2430951, 2477373, 2559024, 2838329, 8798450, 8918259 and 9 more]; HCN4.
- Each of SNTA1, SNTB1, SNTB2 catalyses a step that precedes the step catalysed by ATP1A1, ATP1A2, ATP1A3, ATP1A4, ATP1B1, ATP1B2, ATP1B3, FXYD2, HCN4.
- Each of ATP1A1, ATP1A2, ATP1A3, ATP1A4, ATP1B1, ATP1B2, ATP1B3 controls transport of the chemical sodium(1+) [PMID 2430951, 2477373, 2559024, 2838329, 8798450, 8918259 and 7 more]; potassium(1+) [PMID 2430951, 2477373, 2559024, 2838329, 8798450, 8833915 and 10 more].
- CLCNKA controls transport of the chemical chloride [PMID 1315307, 1321750, 1379744, 1664410, 1849271, 2155780 and 47 more].
- CLIC2 controls transport of the chemical chloride.
- FXYD2 controls transport of the chemical potassium(1+), sodium(1+) [PMID 2430951, 2477373, 2559024, 2838329, 8798450, 8918259 and 7 more].
- HCN4 controls transport of the chemical sodium(1+); potassium(1+) [PMID 9023774, 9230439, 9452476, 9831708, 10025409, 10219239 and 51 more].
- Each of SCN5A, SCNN1A, SCNN1B, SCNN1D, SCNN1G controls transport of the chemical sodium(1+) [PMID 1309946, 1325650, 7720699, 8626462, 8987816, 9037075 and 38 more].
- SLC12A1 controls transport of the chemical chloride, potassium(1+) [PMID 7629105, 8640224, 10617769, 12657561, 12739168]; sodium(1+) [PMID 7629105, 8640224].
- SLC12A3 controls transport of the chemical chloride [PMID 8528245, 8670281, 8812482, 12739168]; sodium(1+) [PMID 8528245, 8812482].
- SLC12A6 controls transport of the chemical chloride, potassium(1+) [PMID 8663127, 10187864, 10347194, 10600773, 12106695, 12368912 and 3 more].
- SLC14A2 controls transport of the chemical urea [PMID 2490366, 7989337, 8063771, 8559252, 8647271, 8806637 and 14 more].
- SLC1A1 controls transport of the chemical L-alpha-amino acid; sodium(1+) [PMID 7521911, 7791878, 7859077, 7914198, 9108121, 11242046 and 2 more].
- SLC22A2 controls transport of the chemical organic cation.
- SLC22A6 controls transport of the chemical Trichlormethiazide, organic anion.
- SLC38A4 controls transport of the chemical L-alpha-amino acid, sodium(1+).
- Each of SLC3A1, SLC7A9 controls transport of the chemical L-cysteine.
- SLC3A2 controls transport of the chemical L-alpha-amino acid, amino acid; sodium(1+) [PMID 9878049, 10903140].
- SLC4A1 controls transport of the chemical hydrogencarbonate [PMID 2594752, 3015590, 7506871, 7530501, 7683425, 7923606 and 11 more].
- SLC6A20 controls transport of the chemical chloride [PMID 15632147, 18195088, 18400692, 19184091, 19657969]; proline; sodium(1+) [PMID 15632147].
- Each of SLC7A5, SLC7A8 controls transport of the chemical amino acid.
- Each of SLC7A6, SLC7A7 controls transport of the chemical L-alpha-amino acid; sodium(1+) [PMID 9878049, 10903140].
- Each of SNTA1, SNTB1, SNTB2 controls transport of the chemical sodium(1+).
- Found in complexes with one another: ATP1A1, ATP1A2, ATP1A3, ATP1A4, ATP1B1, ATP1B2, ATP1B3, FXYD2 [PMID 14681455, 18075585, 19542013, 21228272, 25772291, 35803952 and 1 more].
- Found in complexes with one another: SLC3A2, SLC7A5 [PMID 9751058, 14681455, 30867591, 33758168].
- Found in complexes with one another: SLC3A2, SLC7A6 [PMID 10903140, 11311135, 14681455, 23940088, 36830670].
- Found in complexes with one another: SLC3A2, SLC7A7 [PMID 9878049, 11311135, 14681455, 23940088, 36830670].
- Found in complexes with one another: SLC3A2, SLC7A8 [PMID 11507094, 14681455, 33758168, 36310334].
- Found in complexes with one another: SCNN1A, SCNN1B, SCNN1D, SCNN1G [PMID 7499195, 12136275, 14681455, 15821171, 16423824, 21775436 and 1 more].
- Found in complexes with one another: SLC3A1, SLC7A9 [PMID 14681455, 32494597, 32817565].